Ferrichrome minus Fe(III) (cpd15462) in ModelSEED biochemistry

formula C27H45N9O12, charge 0, mass 689.0; SMILES CC(=O)N(O)CCC[C@@H]1NC(=O)CNC(=O)CNC(=O)CNC(=O)[C@H](CCCN(O)C(C)=O)NC(=O)[C@H](CCCN(O)C(C)=O)NC1=O; InChIKey ZFDAUYPBCXMSBF-ACRUOGEOSA-N

Synonyms: apoferrichrome; ferrichrome with no bound iron

MetaCyc CPD0-2205; BiGG fecrm_un

Formed in:
- 4 H+ + FADH2 + 2 Ferrichrome => FAD + 2 Fe+2 + 2 Ferrichrome minus Fe(III) (rxn08495)
- 4 H+ + FMNH2 + 2 Ferrichrome => FMN + 2 Fe+2 + 2 Ferrichrome minus Fe(III) (rxn08496)
- 4 H+ + Reduced riboflavin + 2 Ferrichrome <=> Riboflavin + 2 Fe+2 + 2 Ferrichrome minus Fe(III) (rxn08497)
- H+ [outside] + Ferrichrome minus Fe(III) [outside] <=> H+ [inside] + Ferrichrome minus Fe(III) [third compartment] (rxn08499)
- H+ [outside] + Ferrichrome minus Fe(III) [inside] <=> H+ [inside] + Ferrichrome minus Fe(III) [outside] (rxn08500)
Consumed in:
- Fe+3 + Ferrichrome minus Fe(III) <=> 3 H+ + Ferrichrome (rxn08494)